Organism: Homo sapiens
Source: HGNC, functional category of intercellular communication
Parent category: receptor

Members (2):
1. MTNR1A, MTNR1B

Category: melatonin